Xenobiotic degradation in Cupriavidus pinatubonensis (strain JMP 134 / LMG 1197) (Cupriavidus necator (strain JMP 134))

Class: Xenobiotic degradation

Member: 2,4,6-trichlorophenol monooxygenase, gene tcpA (Reut_A1585), UniProt Q471I2, EC 1.14.14.173
  2,4,6-trichlorophenol + FADH2 + O2 => 2-chloro-6-hydroxy-1,4-benzoquinone + FAD + 2 chloride + 3 H(+) [RHEA:73231] PMID:14662756, PMID:22949829
  2,4,6-trichlorophenol + FADH2 + O2 => 2,6-dichlorobenzoquinone + FAD + chloride + H2O + H(+) [RHEA:63412] PMID:14662756
  2,6-dichlorobenzoquinone + H2O => 2-chloro-6-hydroxy-1,4-benzoquinone + chloride + 2 H(+) [RHEA:73235] PMID:14662756
  Function: Involved in the degradation of 2,4,6-trichlorophenol (2,4,6-TCP) (PubMed:12057943, PubMed:14660355, PubMed:14662756, PubMed:17322325). Catalyzes the conversion of 2,4,6-TCP to 6-chlorohydroxyquinol (6-CHQ) (PubMed:12057943, PubMed:14662756). The monooxygenase oxidizes 2,4,6-TCP to 2,6-dichloroquinone (2,6-DCBQ), which remains with the enzyme and is hydrolyzed to 2-chlorohydroxyquinone (PubMed:14662756). 2-chlorohydroxyquinone is chemically reduced by ascorbate and NADH to 6-chlorohydroxyquinol (6-CHQ) (PubMed:14662756).
  Evidence for the pathway: curator inference
Member: 6-chlorohydroxyquinol 1,2-dioxygenase, gene tcpC (Reut_A1587), UniProt Q471I0, EC 1.13.11.-
  Cofactors: Fe(3+)
  Function: Involved in the degradation of 2,4,6-trichlorophenol (2,4,6-TCP) (PubMed:12057943, PubMed:14660355, PubMed:17322325). May catalyze the oxidation of 6-chlorohydroxyquinol (6-CHQ) to 2-chloromaleylacetate (2-CMA) (PubMed:12057943).
  Evidence for the pathway: curator inference
